Operon: thiMD
Species: Escherichia coli K-12 MG1655
Database: RegulonDB 14.5
Location: 2183716-2185301, reverse strand
Promoter sequences: the transcription start is the capital letter

Genes in order:
1. thiM (b2104): hydroxyethylthiazole kinase
2. thiD (b2103): bifunctional hydroxymethylpyrimidine kinase/phosphomethylpyrimidine kinase

Transcription units:
- thiM, thiD, from promoter thiMp, start -150 from thiM, sequence attgtaaaactgccgtttttcctcgtttacaacgcgtgcgctggacattaccatcctcctCtgcgatttatcatcgcaacc. Weak evidence.
